YIL082W-A (SGD:S000003537)
GO-CAM causal activity model. Organism: Saccharomyces cerevisiae S288C.

Annotated activities:
- YIL082W-A has DNA-directed DNA polymerase activity [sequence similarity: PMID 9582191]
- YIL082W-A has RNA binding [sequence similarity: PMID 9582191]
- YIL082W-A has RNA nuclease activity [sequence similarity: PMID 9582191]
- YIL082W-A has RNA-directed DNA polymerase activity [sequence similarity: PMID 9582191]
- YIL082W-A acts in retrotransposition [sequence similarity: PMID 9582191]
- YIL082W-A has peptidase activity [sequence similarity: PMID 9582191]
- YIL082W-A has zinc ion binding [automatically integrated combinatorial: PMID 30358795]
Other statements:
- YIL082W-A (located in nucleus) [direct assay: PMID 9448009]
- YIL082W-A (located in retrotransposon nucleocapsid) [sequence similarity: PMID 9582191]